Curated chemical-gene interactions, Comparative Toxicogenomics Database (part 3 of 5)
Organism: Mus musculus

- the compound inhibits the reaction [sodium arsenite results in increased expression of LY6A protein] (PMID 39096306)
- the compound inhibits the reaction [[sodium chromate(VI) results in increased abundance of chromium hexavalent ion] which results in decreased expression of MAD1L1 mRNA] (PMID 35643323)
- the compound inhibits the reaction [[sodium chromate(VI) results in increased abundance of chromium hexavalent ion] which results in decreased expression of MAD1L1 protein] (PMID 35643323)
- the compound inhibits the reaction [[sodium chromate(VI) results in increased abundance of chromium hexavalent ion] which results in decreased expression of MAD2L1 mRNA] (PMID 35643323)
- the compound inhibits the reaction [[sodium chromate(VI) results in increased abundance of chromium hexavalent ion] which results in decreased expression of MAD2L1 protein] (PMID 35643323)
- 2-(4-morpholinyl)-8-phenyl-4H-1-benzopyran-4-one inhibits the reaction [the compound inhibits the reaction [[nickel chloride results in increased abundance of Nickel] which results in increased expression of MAP1LC3A mRNA]] (PMID 35568058)
- the compound inhibits the reaction [[nickel chloride results in increased abundance of Nickel] which results in increased expression of MAP1LC3A mRNA] (PMID 35568058)
- the compound inhibits the reaction [Atrazine results in increased expression of MAP1LC3B protein] (PMID 25259610)
- the compound inhibits the reaction [nickel chloride results in increased expression of MAP1LC3B mRNA] (PMID 36421005)
- the compound inhibits the reaction [Radon results in increased expression of MAP1LC3B protein] (PMID 33107683)
- the compound promotes the reaction [Paraquat results in increased expression of and results in increased lipidation of MAP1LC3B protein] (PMID 37028639)
- the compound results in increased expression of and results in increased lipidation of MAP1LC3B protein (PMID 37028639)
- TXNRD3 gene mutant form inhibits the reaction [the compound inhibits the reaction [nickel chloride results in increased expression of MAP1LC3B mRNA]] (PMID 36421005)
- the compound inhibits the reaction [[Maneb co-treated with Paraquat] results in decreased expression of MAP2 mRNA] (PMID 23963992)
- the compound inhibits the reaction [[Maneb co-treated with Paraquat] results in decreased expression of MAP2K1 mRNA] (PMID 23963992)
- the compound inhibits the reaction [[Maneb co-treated with Paraquat] results in increased expression of MAP2K6 mRNA] (PMID 23963992)
- the compound inhibits the reaction [[sodium chromate(VI) results in increased abundance of chromium hexavalent ion] which results in increased phosphorylation of MAPK1 protein] (PMID 35643323)
- the compound inhibits the reaction [[sodium chromate(VI) results in increased abundance of chromium hexavalent ion] which results in increased phosphorylation of MAPK3 protein] (PMID 35643323)
- the compound inhibits the reaction [sodium arsenite results in increased phosphorylation of and results in increased localization of MAPK8 protein] (PMID 39096306)
- the compound inhibits the reaction [[Maneb co-treated with Paraquat] results in decreased expression of MAPT mRNA] (PMID 23963992)
- the compound inhibits the reaction [Wortmannin results in increased phosphorylation of MAPT protein] (PMID 15842767)
- the compound inhibits the reaction [Scopolamine results in decreased expression of MBP protein] (PMID 29476728)
- the compound affects the reaction [Manganese affects the expression of MCM5 mRNA] (PMID 38563506)
- the compound affects the reaction [Manganese affects the expression of MCM5 protein] (PMID 38563506)
- NR4A2 protein affects the reaction [the compound affects the reaction [Manganese affects the expression of MCM5 mRNA]] (PMID 38563506)
- NR4A2 protein affects the reaction [the compound affects the reaction [Manganese affects the expression of MCM5 protein]] (PMID 38563506)
- the compound inhibits the reaction [bisphenol A results in increased expression of MFF protein] (PMID 36549428)
- the compound inhibits the reaction [bisphenol A results in decreased expression of MFN1 protein] (PMID 36549428)
- MIR497 mRNA affects the reaction [the compound results in decreased expression of YY1 mRNA] (PMID 28095641)
- the compound inhibits the reaction [bisphenol A results in increased expression of MLKL protein] (PMID 36549428)
- the compound inhibits the reaction [Cadmium Chloride results in increased phosphorylation of MLKL protein] (PMID 35844137)
- the compound inhibits the reaction [sodium arsenite results in increased expression of MMP2 protein] (PMID 29763682)
- the compound inhibits the reaction [bisphenol A results in decreased expression of MTNR1A protein] (PMID 38440074, 38538260)
- [luzindole binds to and results in decreased activity of MTNR1B protein] which results in decreased susceptibility to the compound (PMID 11270484)
- the compound inhibits the reaction [bisphenol A results in decreased expression of MTNR1BB protein] (PMID 38538260)
- 2-(4-morpholinyl)-8-phenyl-4H-1-benzopyran-4-one inhibits the reaction [the compound inhibits the reaction [[nickel chloride results in increased abundance of Nickel] which results in decreased expression of MTOR mRNA]] (PMID 35568058)
- 2-(4-morpholinyl)-8-phenyl-4H-1-benzopyran-4-one inhibits the reaction [the compound inhibits the reaction [[nickel chloride results in increased abundance of Nickel] which results in decreased phosphorylation of MTOR protein]] (PMID 35568058)
- the compound inhibits the reaction [nickel chloride results in decreased expression of MTOR mRNA] (PMID 36421005)
- the compound inhibits the reaction [[nickel chloride results in increased abundance of Nickel] which results in decreased expression of MTOR mRNA] (PMID 35568058)
- the compound inhibits the reaction [[nickel chloride results in increased abundance of Nickel] which results in decreased phosphorylation of MTOR protein] (PMID 35568058)
- TXNRD3 gene mutant form inhibits the reaction [the compound inhibits the reaction [nickel chloride results in decreased expression of MTOR mRNA]] (PMID 36421005)
- the compound inhibits the reaction [bisphenol A results in decreased expression of NDUFB8 protein] (PMID 36549428)
- the compound inhibits the reaction [NPM1 protein binds to NEDD4 protein] (PMID 31325559)
- the compound inhibits the reaction [Oxygen deficiency results in increased expression of NEDD4 protein] (PMID 31325559)
- the compound inhibits the reaction [RPL23 protein binds to NEDD4 protein] (PMID 31325559)
- the compound inhibits the reaction [RPS19 protein binds to NEDD4 protein] (PMID 31325559)
- the compound promotes the reaction [Cycloheximide results in decreased expression of NEDD4 protein] (PMID 31325559)
- the compound promotes the reaction [RPS7 protein binds to NEDD4 protein] (PMID 31325559)
- [NEDD4 protein affects the susceptibility to Oxygen deficiency] which affects the susceptibility to the compound (PMID 31325559)
- Acetylcysteine inhibits the reaction [the compound inhibits the reaction [3,4,5,3',4'-pentachlorobiphenyl results in decreased expression of NFE2L2 mRNA]] (PMID 37598416)
- Acetylcysteine inhibits the reaction [the compound inhibits the reaction [3,4,5,3',4'-pentachlorobiphenyl results in decreased expression of NFE2L2 protein]] (PMID 37598416)
- [the compound co-treated with diisodecyl phthalate co-treated with Fluorescein-5-isothiocyanate] results in increased expression of NFE2L2 protein (PMID 27871981)
- the compound inhibits the reaction [3,4,5,3',4'-pentachlorobiphenyl results in decreased expression of NFE2L2 mRNA] (PMID 37598416)
- the compound inhibits the reaction [3,4,5,3',4'-pentachlorobiphenyl results in decreased expression of NFE2L2 protein] (PMID 37598416)
- the compound inhibits the reaction [bisphenol A results in decreased expression of NFE2L2 protein] (PMID 36549428)
- the compound inhibits the reaction [manganese chloride results in increased expression of NFE2L2 protein] (PMID 25288107)
- the compound inhibits the reaction [Ozone promotes the reaction [Ovalbumin results in decreased expression of NFE2L2 mRNA]] (PMID 34146326)
- the compound inhibits the reaction [[Particulate Matter co-treated with Dietary Fats] results in decreased expression of NFE2L2 protein] (PMID 37994397)
- the compound inhibits the reaction [sodium arsenite results in increased localization of NFE2L2 protein] (PMID 39096306)
- the compound inhibits the reaction [Lipopolysaccharides results in increased localization of and results in increased activity of NFKB1 protein] (PMID 21158907)
- the compound inhibits the reaction [[Maneb co-treated with Paraquat] results in increased expression of NFKB1 mRNA] (PMID 23963992)
- the compound inhibits the reaction [sodium arsenite results in decreased phosphorylation of NFKBIA protein] (PMID 39096306)
- the compound promotes the reaction [bisphenol A results in increased expression of NHEJ1 mRNA] (PMID 36633214)
- the compound inhibits the reaction [Glyphosate results in decreased expression of NIS mRNA] (PMID 33159990)
- the compound affects the reaction [[SELENOM protein affects the susceptibility to Nickel] which affects the expression of NLRP3 mRNA] (PMID 36504304)
- the compound affects the reaction [[SELENOM protein affects the susceptibility to Nickel] which affects the expression of NLRP3 protein] (PMID 36504304)
- [Nickel co-treated with the compound] results in decreased expression of NLRP3 protein (PMID 36504304)
- Nickel inhibits the reaction [the compound results in decreased expression of NLRP3 mRNA] (PMID 36504304)
- [SELENOM protein affects the susceptibility to the compound] which affects the expression of NLRP3 protein (PMID 36504304)
- the compound inhibits the reaction [[Maneb co-treated with Paraquat] results in increased expression of NOS2 mRNA] (PMID 23963992)
- the compound inhibits the reaction [sodium arsenite results in increased expression of NOS2 protein] (PMID 29763682)
- the compound inhibits the reaction [Dibutyl Phthalate results in decreased expression of NOTCH2 protein alternative form] (PMID 37277016)
- the compound inhibits the reaction [bisphenol A results in increased expression of NOX1 mRNA] (PMID 36633214)
- the compound inhibits the reaction [bisphenol A results in increased expression of NOX4 mRNA] (PMID 36633214)
- Acetylcysteine inhibits the reaction [the compound inhibits the reaction [3,4,5,3',4'-pentachlorobiphenyl results in decreased expression of NQO1 mRNA]] (PMID 37598416)
- Acetylcysteine inhibits the reaction [the compound inhibits the reaction [3,4,5,3',4'-pentachlorobiphenyl results in decreased expression of NQO1 protein]] (PMID 37598416)
- the compound affects the reaction [manganese chloride affects the expression of NQO1 protein] (PMID 25288107)
- the compound inhibits the reaction [3,4,5,3',4'-pentachlorobiphenyl results in decreased expression of NQO1 mRNA] (PMID 37598416)
- the compound inhibits the reaction [3,4,5,3',4'-pentachlorobiphenyl results in decreased expression of NQO1 protein] (PMID 37598416)
- the compound inhibits the reaction [bisphenol A results in decreased expression of NQO1 protein] (PMID 36549428)
- the compound inhibits the reaction [diisodecyl phthalate inhibits the reaction [Fluorescein-5-isothiocyanate results in increased expression of NQO1 protein]] (PMID 27871981)
- the compound inhibits the reaction [manganese chloride results in decreased expression of NQO1 protein] (PMID 24969583)
- the compound inhibits the reaction [Ozone promotes the reaction [Ovalbumin results in decreased expression of NQO1 mRNA]] (PMID 34146326)
- the compound inhibits the reaction [Lipopolysaccharides results in decreased expression of NR1H3 protein] (PMID 21689150)
- the compound inhibits the reaction [Lipopolysaccharides results in decreased expression of NR1I2 mRNA] (PMID 15617534)
- the compound affects the reaction [Manganese results in decreased expression of NR4A2 protein] (PMID 38563506)
- NR4A2 protein affects the reaction [the compound affects the reaction [Manganese affects the expression of PCNA mRNA]] (PMID 38563506)
- NR4A2 protein affects the reaction [the compound affects the reaction [Manganese affects the expression of PCNA protein]] (PMID 38563506)
- the compound inhibits the reaction [bisphenol A results in decreased expression of NTHL1 mRNA] (PMID 36633214)
- the compound inhibits the reaction [[Maneb co-treated with Paraquat] results in decreased expression of NTRK2 mRNA] (PMID 23963992)
- the compound inhibits the reaction [Scopolamine results in decreased expression of NTRK2 protein] (PMID 29476728)
- the compound inhibits the reaction [3,4,5,3',4'-pentachlorobiphenyl results in decreased expression of OCLN mRNA] (PMID 37598416)
- the compound inhibits the reaction [3,4,5,3',4'-pentachlorobiphenyl results in decreased expression of OCLN protein] (PMID 37598416)
- the compound inhibits the reaction [bisphenol A results in decreased expression of OGG1 mRNA] (PMID 36633214)
- the compound inhibits the reaction [bisphenol A results in decreased expression of OPA1 protein] (PMID 36549428)
- the compound inhibits the reaction [[Formaldehyde co-treated with diisononyl phthalate] promotes the reaction [OVAL protein results in increased phosphorylation of RELA protein]] (PMID 29758289)
- the compound inhibits the reaction [[Maneb co-treated with Paraquat] results in decreased expression of P2RY4 mRNA] (PMID 23963992)
- the compound inhibits the reaction [Atrazine results in increased cleavage of PARP1 protein] (PMID 25259610)
- the compound inhibits the reaction [bisphenol A results in decreased expression of PARP1 mRNA] (PMID 36633214)
- the compound affects the reaction [Manganese affects the expression of PCNA mRNA] (PMID 38563506)
- the compound affects the reaction [Manganese affects the expression of PCNA protein] (PMID 38563506)
- the compound inhibits the reaction [bisphenol A results in decreased expression of PCNA mRNA] (PMID 36633214)
- the compound inhibits the reaction [[sodium chromate(VI) results in increased abundance of chromium hexavalent ion] which results in decreased expression of PCNA protein] (PMID 35643323)
- the compound inhibits the reaction [[Maneb co-treated with Paraquat] results in decreased expression of PDE1B mRNA] (PMID 23963992)
- the compound inhibits the reaction [[Maneb co-treated with Paraquat] results in increased expression of PDGFRA mRNA] (PMID 23963992)
- the compound inhibits the reaction [Cisplatin results in decreased expression of PECR mRNA] (PMID 35367536)
- [Lipopolysaccharides co-treated with the compound] results in increased expression of PF4 mRNA (PMID 21461237)
- 2-(4-morpholinyl)-8-phenyl-4H-1-benzopyran-4-one inhibits the reaction [the compound inhibits the reaction [[nickel chloride results in increased abundance of Nickel] which results in decreased expression of PIK3R1 mRNA]] (PMID 35568058)
- the compound inhibits the reaction [mono-(2-ethylhexyl)phthalate results in decreased expression of PIK3R1 mRNA] (PMID 37975621)
- the compound inhibits the reaction [mono-(2-ethylhexyl)phthalate results in decreased expression of PIK3R1 protein] (PMID 37975621)
- the compound inhibits the reaction [[nickel chloride results in increased abundance of Nickel] which results in decreased expression of PIK3R1 mRNA] (PMID 35568058)
- the compound promotes the reaction [Paraquat results in increased expression of PINK1 protein] (PMID 37028639)
- the compound inhibits the reaction [bisphenol A results in decreased expression of POLB mRNA] (PMID 36633214)
- the compound inhibits the reaction [Cisplatin results in decreased expression of PPARA mRNA] (PMID 35367536)
- the compound inhibits the reaction [Cisplatin results in decreased expression of PPARA protein] (PMID 35367536)
- the compound inhibits the reaction [Cisplatin results in decreased expression of PPARGC1A mRNA] (PMID 35367536)
- the compound inhibits the reaction [[Maneb co-treated with Paraquat] results in increased expression of PSEN1 mRNA] (PMID 23963992)
- the compound inhibits the reaction [[Maneb co-treated with Paraquat] results in decreased expression of PSMC4 mRNA] (PMID 23963992)
- [Oxygen deficiency co-treated with the compound] results in decreased expression of PSMD3 protein (PMID 31325559)
- the compound inhibits the reaction [nickel chloride results in increased expression of PTGS2 mRNA] (PMID 36421005)
- the compound inhibits the reaction [nickel chloride results in increased expression of PTGS2 protein] (PMID 36421005)
- the compound inhibits the reaction [Radon results in decreased expression of PTGS2 mRNA] (PMID 33107683)
- TXNRD3 gene mutant form inhibits the reaction [the compound inhibits the reaction [nickel chloride results in increased expression of PTGS2 mRNA]] (PMID 36421005)
- the compound affects the reaction [[SELENOM protein affects the susceptibility to Nickel] which affects the expression of PYCARD mRNA] (PMID 36504304)
- the compound affects the reaction [[SELENOM protein affects the susceptibility to Nickel] which affects the expression of PYCARD protein] (PMID 36504304)
- the compound inhibits the reaction [Nickel results in increased expression of PYCARD mRNA] (PMID 36504304)
- Nickel inhibits the reaction [the compound results in decreased expression of PYCARD protein] (PMID 36504304)
- the compound inhibits the reaction [[Maneb co-treated with Paraquat] results in decreased expression of RAF1 mRNA] (PMID 23963992)
- the compound inhibits the reaction [1-Methyl-4-phenyl-1,2,3,6-tetrahydropyridine results in increased expression of RELA protein] (PMID 34808223)
- the compound inhibits the reaction [3,4,5,3',4'-pentachlorobiphenyl results in increased expression of RELA mRNA] (PMID 37598416)
- the compound inhibits the reaction [3,4,5,3',4'-pentachlorobiphenyl results in increased expression of RELA protein] (PMID 37598416)
- the compound inhibits the reaction [[diisodecyl phthalate co-treated with Fluorescein-5-isothiocyanate] results in increased phosphorylation of RELA protein] (PMID 27871981)
- the compound inhibits the reaction [Lipopolysaccharides results in increased localization of RELA protein] (PMID 22225513)
- the compound inhibits the reaction [sodium arsenite results in increased phosphorylation of and results in increased localization of RELA protein] (PMID 39096306)
- the compound inhibits the reaction [sodium arsenite results in increased expression of RENBP protein] (PMID 29763682)
- the compound inhibits the reaction [bisphenol A results in increased expression of RIPK1 protein] (PMID 36549428)
- the compound inhibits the reaction [Cadmium Chloride results in increased expression of RIPK1 protein] (PMID 35844137)
- the compound inhibits the reaction [sodium arsenite results in increased expression of RIPK1 protein] (PMID 29763682)
- the compound inhibits the reaction [bisphenol A results in increased expression of RIPK3 protein] (PMID 36549428)
- the compound inhibits the reaction [Cadmium Chloride results in increased expression of RIPK3 protein] (PMID 35844137)
- the compound inhibits the reaction [sodium arsenite results in increased expression of RIPK3 protein] (PMID 29763682)
- the compound inhibits the reaction [[Maneb co-treated with Paraquat] results in decreased expression of RPL19 mRNA] (PMID 23963992)
- the compound inhibits the reaction [Oxygen deficiency results in increased expression of RPL3 protein] (PMID 31325559)
- the compound inhibits the reaction [bisphenol A results in decreased expression of SDHB protein] (PMID 36549428)
- the compound affects the reaction [Nickel affects the reaction [SELENOM protein affects the expression of TXNIP mRNA]] (PMID 36504304)
- the compound affects the reaction [SELENOM protein affects the expression of TXNIP mRNA] (PMID 36504304)
- the compound inhibits the reaction [SELENOM protein affects the susceptibility to Nickel] (PMID 36504304)
- SELENOM protein affects the susceptibility to the compound (PMID 36504304)
- [SELENOM protein affects the susceptibility to the compound] which affects the abundance of Malondialdehyde (PMID 36504304)
- the compound inhibits the reaction [[sodium chromate(VI) results in increased abundance of chromium hexavalent ion] which results in increased expression of SETDB1 protein] (PMID 35643323)
- the compound inhibits the reaction [bisphenol A results in decreased expression of SIRT1 protein] (PMID 36549428)
- the compound inhibits the reaction [[Particulate Matter co-treated with Dietary Fats] results in decreased expression of SIRT3 protein] (PMID 37994397)
- the compound inhibits the reaction [Particulate Matter results in decreased expression of SIRT3 protein] (PMID 37994397)
- SIRT3 protein promotes the reaction [the compound inhibits the reaction [[Particulate Matter co-treated with Dietary Fats] results in increased acetylation of TP53 protein]] (PMID 37994397)
- the compound inhibits the reaction [Glyphosate affects the expression of SLC16A2 mRNA] (PMID 33159990)
- the compound inhibits the reaction [[Paraquat co-treated with Maneb] results in decreased expression of SLC18A2 mRNA] (PMID 20964710)
- the compound inhibits the reaction [[Maneb co-treated with Paraquat] results in decreased expression of SLC22A2 mRNA] (PMID 23963992)
- the compound inhibits the reaction [sodium arsenite results in decreased expression of SLC2A4 protein] (PMID 29763682)
- the compound inhibits the reaction [manganese chloride results in decreased expression of SLC6A3 protein] (PMID 24969583)
- the compound inhibits the reaction [sodium arsenite results in increased expression of SNAI2 protein] (PMID 39096306)
- the compound inhibits the reaction [1-Methyl-4-phenyl-1,2,3,6-tetrahydropyridine results in increased expression of SNCA protein] (PMID 34808223)
- [aluminum lactate co-treated with the compound] results in increased expression of SOD1 mRNA (PMID 19405147, 19680607)
- luzindole inhibits the reaction [the compound results in increased activity of SOD1 protein] (PMID 23554006)
- the compound inhibits the reaction [bisphenol A results in decreased expression of SOD1 protein] (PMID 38440074)
- the compound inhibits the reaction [Dibutyl Phthalate results in increased activity of SOD1 protein] (PMID 37277016)
- the compound inhibits the reaction [mono-(2-ethylhexyl)phthalate results in increased expression of SOD1 mRNA] (PMID 37975621)
- the compound inhibits the reaction [mono-(2-ethylhexyl)phthalate results in increased expression of SOD1 protein] (PMID 37975621)
- the compound inhibits the reaction [[Particulate Matter co-treated with Dietary Fats] results in decreased expression of SOD1 protein] (PMID 37994397)
- luzindole inhibits the reaction [the compound results in increased activity of SOD2 protein] (PMID 23554006)
- the compound affects the reaction [manganese chloride results in decreased expression of SOD2 protein] (PMID 25288107)
- the compound inhibits the reaction [bisphenol A results in decreased expression of SOD2 protein] (PMID 38440074)
- the compound inhibits the reaction [Atrazine results in increased expression of SQSTM1 protein] (PMID 25259610)
- the compound inhibits the reaction [nickel chloride results in decreased expression of SQSTM1 mRNA] (PMID 36421005)
- the compound inhibits the reaction [nickel chloride results in decreased expression of SQSTM1 protein] (PMID 36421005)
- the compound inhibits the reaction [Radon results in increased expression of SQSTM1 protein] (PMID 33107683)
- TXNRD3 gene mutant form inhibits the reaction [the compound inhibits the reaction [nickel chloride results in decreased expression of SQSTM1 mRNA]] (PMID 36421005)
- the compound inhibits the reaction [Lipopolysaccharides affects the localization of SREBF1 protein] (PMID 21689150)
- the compound inhibits the reaction [bisphenol A results in decreased expression of STAR protein] (PMID 38440074)
- the compound inhibits the reaction [Lipopolysaccharides results in increased activity of STAT1 protein] (PMID 21158907)
- the compound inhibits the reaction [Lipopolysaccharides results in increased phosphorylation of STAT1 protein] (PMID 22225513)
- the compound inhibits the reaction [diisodecyl phthalate promotes the reaction [Fluorescein-5-isothiocyanate results in increased phosphorylation of STAT3 protein]] (PMID 27871981)
- the compound inhibits the reaction [Lipopolysaccharides results in increased phosphorylation of STAT3 protein] (PMID 22225513)
- the compound inhibits the reaction [[Maneb co-treated with Paraquat] results in decreased expression of STAT3 mRNA] (PMID 23963992)
- the compound inhibits the reaction [sodium arsenite results in increased phosphorylation of and results in increased localization of STAT3 protein] (PMID 39096306)
- the compound inhibits the reaction [sodium arsenite results in increased phosphorylation of STAT3 protein] (PMID 39096306)
- STAT3 protein results in increased susceptibility to the compound (PMID 21342247)
- the compound inhibits the reaction [[Maneb co-treated with Paraquat] results in decreased expression of STAT4 mRNA] (PMID 23963992)
- the compound inhibits the reaction [diisodecyl phthalate promotes the reaction [Fluorescein-5-isothiocyanate results in increased phosphorylation of STAT5 protein]] (PMID 27871981)
- the compound inhibits the reaction [diisodecyl phthalate promotes the reaction [Fluorescein-5-isothiocyanate results in increased phosphorylation of STAT6 protein]] (PMID 27871981)
- the compound inhibits the reaction [[Particulate Matter co-treated with Dietary Fats] results in decreased expression of STRA8 protein] (PMID 37994397)
- the compound inhibits the reaction [[Maneb co-treated with Paraquat] results in decreased expression of SYT5 mRNA] (PMID 23963992)
- the compound inhibits the reaction [nickel chloride results in decreased expression of TFAM protein] (PMID 21797922)
- the compound inhibits the reaction [Glyphosate results in decreased expression of TG mRNA] (PMID 33159990)
- the compound inhibits the reaction [[Maneb co-treated with Paraquat] results in increased expression of TGFB1 mRNA] (PMID 23963992)
- the compound inhibits the reaction [1-Methyl-4-phenyl-1,2,3,6-tetrahydropyridine results in decreased expression of TH protein] (PMID 34808223)
- the compound inhibits the reaction [manganese chloride results in decreased expression of TH protein] (PMID 24969583)

Compound: Melatonin (MeSH D008550)
